IscA complex
Organism: Escherichia coli K-12
Complex Portal accession: CPX-2132
Also called: IscA tetramer
Assembly: Homotetramer

Transfers [2Fe2S] clusters to apo-protein forms of other iron-sulfur proteins. It may also function as a [2Fe2S] scaffold protein for the formation of [2Fe2S] clusters.

Properties: Four monomers surround a central ellipsoidal cavity. at the tetramer interface. Tetramer formation brings the gamma-sulfur atoms of cysteine residues into close proximity to one another in this cavity which may allow them to cooperate in iron binding and/or Fe-S cluster formation. Two iron atoms may bind between dimers.

Gene Ontology: iron-sulfur cluster transfer complex (GO:1990230); iron-sulfur cluster assembly (GO:0016226); 2 iron, 2 sulfur cluster binding (GO:0051537)

Components:
- iron cation (CHEBI:24875), 4 copies
- iscA (Iron-binding protein IscA, UniProt P0AAC8), 4 copies

PDB structures: 1s98
Evidence: physical interaction evidence used in manual assertion (ECO:0000353); intact:EBI-8849986
References: PMID 15050828, PMID 11319236